L-lysine biosynthesis via DAP pathway in Pseudomonas putida (strain W619)

Class: Amino-acid biosynthesis

Sub-pathway: (S)-tetrahydrodipicolinate from L-aspartate
Step 3 of 4: 4-hydroxy-tetrahydrodipicolinate synthase, gene dapA (PputW619_3975), UniProt B1JDB7, EC 4.3.3.7
  L-aspartate 4-semialdehyde + pyruvate = (2S,4S)-4-hydroxy-2,3,4,5-tetrahydrodipicolinate + H2O + H(+) [RHEA:34171]
  Location: Cytoplasm
  Evidence for the pathway: by sequence model
Step 4 of 4: 4-hydroxy-tetrahydrodipicolinate reductase, gene dapB (PputW619_0707), UniProt B1J256, EC 1.17.1.8
  (S)-2,3,4,5-tetrahydrodipicolinate + NAD(+) + H2O = (2S,4S)-4-hydroxy-2,3,4,5-tetrahydrodipicolinate + NADH + H(+) [RHEA:35323]
  (S)-2,3,4,5-tetrahydrodipicolinate + NADP(+) + H2O = (2S,4S)-4-hydroxy-2,3,4,5-tetrahydrodipicolinate + NADPH + H(+) [RHEA:35331]
  Location: Cytoplasm
  Function: Catalyzes the conversion of 4-hydroxy-tetrahydrodipicolinate (HTPA) to tetrahydrodipicolinate.
  Evidence for the pathway: by sequence model

Sub-pathway: LL-2,6-diaminopimelate from (S)-tetrahydrodipicolinate (succinylase route)
Step 3 of 3: Succinyl-diaminopimelate desuccinylase, gene dapE (PputW619_4094), UniProt B1JBS2, EC 3.5.1.18
  N-succinyl-(2S,6S)-2,6-diaminopimelate + H2O = (2S,6S)-2,6-diaminopimelate + succinate [RHEA:22608]
  Cofactors: Zn(2+), Co(2+)
  Function: Catalyzes the hydrolysis of N-succinyl-L,L-diaminopimelic acid (SDAP), forming succinate and LL-2,6-diaminopimelate (DAP), an intermediate involved in the bacterial biosynthesis of lysine and meso-diaminopimelic acid, an essential component of bacterial cell walls.
  Evidence for the pathway: by sequence model

Sub-pathway: DL-2,6-diaminopimelate from LL-2,6-diaminopimelate
Step 1 of 1: Diaminopimelate epimerase, gene dapF (PputW619_0244), UniProt B1J1W0, EC 5.1.1.7
  (2S,6S)-2,6-diaminopimelate = meso-2,6-diaminopimelate [RHEA:15393]
  Location: Cytoplasm
  Evidence for the pathway: by sequence model
